Caption: A proposed pathway model of HTS responses in maca. HTS might simultaneously destroy membrane integrity, induce malfunction of chloroplasts and mitochondria, and denature proteins in the cytosol or endoplasmic reticulum, leading to increased levels of cytosolic reactive oxygen species (ROS) and Ca2+, and activation of heat stress responses (HSRs). CNGC: cyclic-nucleotide gated channel; CDPK: Ca2+-dependent protein kinase; MAPK: mitogen-activated protein kinase
Paper: Comparative analysis of maca (Lepidium meyenii) proteome profiles reveals insights into response mechanisms of herbal plants to high-temperature stress. Zhan Qi Wang, et al. BMC Plant Biol. 2020;20:431. PMC7493174, F7
Pathway figure: Proposed pathway model of HTS responses in maca
